Noto (MGI:MGI:3053002)
Organism: Mus musculus
Type: Gene Ontology causal activity model

Annotated activities:
- Noto acts causally upstream of or within heart looping [PMID 17884984]
- Noto acts causally upstream of or within regulation of cilium assembly (occurs in embryo) [PMID 17884984]
- Noto acts causally upstream of or within notochord development [PMID 20197654]
- Noto acts causally upstream of or within notochord development (results in development of notochord) [PMID 13837681, PMID 15550757, PMID 8155581]
- Noto acts causally upstream of or within dorsal/ventral pattern formation (occurs in trunk somite) [PMID 8155581]
- Noto acts causally upstream of or within determination of left/right symmetry (occurs in embryo) [PMID 17884984]
- Noto acts causally upstream of or within motile cilium assembly (occurs in node) [PMID 22357932]
- Noto acts causally upstream of or within notochord development (results in development of tail) [PMID 15550757, PMID 8155581]
- Noto acts causally upstream of or within embryonic pattern specification (occurs in notochord) [PMID 15550757]
- Noto acts causally upstream of or within embryonic pattern specification (occurs in tail) [PMID 15550757]
- Noto acts causally upstream of or within determination of left/right symmetry [PMID 20350929]
- Noto acts causally upstream of or within notochord development (occurs in embryo) [PMID 17884984]
- Noto acts causally upstream of or within dorsal/ventral pattern formation (occurs in tail somite) [PMID 8155581]